Pathway: triacylglycerol biosynthesis
Organism: Saccharomyces cerevisiae (strain ATCC 204508 / S288c) (Baker's yeast)

Class: Glycerolipid metabolism

Member: Diacylglycerol O-acyltransferase 1, gene DGA1 (YOR245C), UniProt Q08650, EC 2.3.1.20, 2.3.1.22
  an acyl-CoA + a 1,2-diacyl-sn-glycerol = a triacyl-sn-glycerol + CoA [RHEA:10868] PMID:20225889, PMID:20554061
  a 2-acylglycerol + an acyl-CoA = a 1,2-diacylglycerol + CoA [RHEA:16741] PMID:20554061
  2-(9Z-octadecenoyl)-glycerol + (9Z)-octadecenoyl-CoA => 1,2-di-(9Z-octadecenoyl)-glycerol + CoA [RHEA:39951] PMID:20554061, PMID:27620384
  Location: Lipid droplet. Endoplasmic reticulum membrane; Multi-pass membrane protein
  Evidence for the pathway: curator inference
